SynGO synapse annotation of Syt9
Organism: Mus musculus
Type: Gene Ontology causal activity model
Rationale: Xu et al generate syt-9-GFP KI mice and determine the subcellular localization of syt-9 protein by immunocytochemistry in brain sections derived from KI mice. The analysis reveals restricted expression of syt-9 primarily in the limbic system (hypothalamus, bed nucleus of stria terminals, septal area, medial amygdala), the basal ganglia (putamen, nucleus accumbens) and the pars reticulata in substantia nigra. Low, but detectable signals for syt-9 are localized to mossy fiber terminals in the hippocampus. Co-detection of synapsin I in the ICC approach reveals that all syt-9-GFP puncta are also positive for synapsin I, thus supporting the SV localization of the protein. Colocalization with MAP2-positive structures further supports the synaptic nature of the protein.. Experimental description: Materials and Methods (Neuronal Cultures and Lentiviral Infection) Primary striatal neurons were isolated from newborn homozygous synaptotagmin- 9 KI mice, dissociated by trysin digestion, and plated on Poly-D-lysine-coated glass coverslips (Maximov et al., 2007)

Annotated activities:
1. activity of Syt9 [cell fractionation, cell-based assay, confocal microscopy, immunodetection assay, knockout, microscopy, qualitative western immunoblotting: PMID 17521570]
   occurs in: synaptic vesicle membrane (part of hippocampal mossy fiber to CA3 synapse) [PMID 17521570]
2. activity of Syt9 [cell fractionation, cell-based assay, confocal microscopy, immunodetection assay, knockout, microscopy, qualitative western immunoblotting: PMID 17521570]
   occurs in: synaptic vesicle membrane (part of olfactory bulb) [PMID 17521570]
3. activity of Syt9 [cell fractionation, cell-based assay, confocal microscopy, immunodetection assay, knockout, microscopy, qualitative western immunoblotting: PMID 17521570]
   occurs in: synaptic vesicle membrane (part of striatum) [PMID 17521570]
4. activity of Syt9 [cell fractionation, cell-based assay, confocal microscopy, immunodetection assay, knockout, microscopy, qualitative western immunoblotting: PMID 17521570]
   occurs in: synaptic vesicle membrane (part of hippocampal formation) [PMID 17521570]

Gene products: Syt9